Organisms with evidence: Arabidopsis thaliana
Source: PlantCyc 17.0

Reactions in order:
1. (3S)-2,3-epoxy-2,3-dihydrosqualene => lupeol (EC 5.4.99.41)
   enzyme: triterpene synthase [Kandelia candel], encoded by KcMS; evidence: PMID 17078982. Note: A cDNA clone was isolated from the roots of K. candel. The cDNA was expressed in a lanosterol synthase deficient yeast. The deduced amino acid sequence showed 79% homology to a lupeol synthase from Ricinus communis suggesting it to be a lupeol synthase of K. candel. GC-MS analysis showed that the transformant accumulated a mixture of lupeol, β-amyrin and α-amyrin in a 2:1:1 ratio, indicating that KcMS encodes a multifunctional tripterpene synthase
   enzyme: lupeol synthase [Arabidopsis thaliana], encoded by AT1G78500; evidence: PMID 17263431, 11247608
   enzyme: triterpene synthase [Rhizophora stylosa], encoded by RsM1; evidence: PMID 17803686. Note: A cDNA clone was isolated from Rhizophora stylosa and the cDNA was a oxidosqualene synthase, named RsM1, the cDNA was expressed in yeast and shown to catalyze the formation of three products; germanicol, β-amyrin and lupeol in the ratio of 62:33:4, indicating that this enzyme is a multifunctional triperpene synthase. Phyllogenetic analysis reveal that BgAS and RsM1 have high himology of 78-93% with high similarities to β-amyrin synthases.
   enzyme: triterpene synthase [Rhizophora stylosa], encoded by RsM2; evidence: PMID 17803686. Note: A cDNA clone was isolated from Rhizophora stylosa and the cDNA was a oxidosqualene synthase, named RsM2, the cDNA was expressed in yeast and shown to catalyze the formation of three products; taraxerol, β-amyrin and lupeol in the ratio of 70:17:13, indicating that this enzyme is a multifunctional triperpene synthase. Phyllogenetic analysis reveal that RsM2 was shown to have evolved from lupeol syntahse to β-amyrin synthase.
   enzyme: lupeol synthase [Betula platyphylla], encoded by OSCBPW; evidence: PMID 12736505. Note: An oxidosqualene synthase cDNA clone was isolated from cell cultures of B. p. The cDNA was recombinantly expressed in yeast the transformants encoded a lupeol synthase, similar to other OSC's of higher plants.
   enzyme: lupeol synthase [Arabidopsis thaliana], encoded by LUP1 (AT1G78970); evidence: PMID 10930257. Note: In Arabidopsis thaliana, the gene LUP1 was heterogously expressed in a Saccharomyces cerevisiae yeast mutant unable to cyclize oxidosqualene and therefore lacking background activity [PMID 9883589, 10930257]. This enzyme was shown to allow the formation of a variety of triterpene compounds including lupeol (39%), lupan-3β,20-diol (39%), β-amyrin (8%), germanicol (7%), taraxasterol (4%) and Ψ-taraxasterol (3%).
   enzyme: lupeol synthase [Bruguiera gymnorhiza], encoded by BgLUS; evidence: PMID 17803686. Note: A cDNA clone was isolated from B. gymnorhiza and the cDNA was expressed in yeast. The cDNA encoded an enzyme that showed high homology to known triterpene synthase, the gene was named BgLUS showd 93% homology to β-AS of E.tirucalli. This enzyme catalyzed the formation of β-amyrin.

Genes (7): KcMS, AT1G78500, RsM1, RsM2, OSCBPW, LUP1, BgLUS

Pathway name: lupeol biosynthesis

Identifier: PWY-112
Pathway class: Triterpenoid Biosynthesis
Linked pathways: (3S)-2,3-epoxy-2,3-dihydrosqualene -> phytosterol biosynthesis (plants)
References: PMID 10930257, 9883589, 11378285, 14719056

Summary:
General Information: Thousands of nonsteroidal triterpenes have been identified and, in spite of their elusive functions, the ubiquity of these compounds among higher plants implies that they are essential. Lupeol is a pentacyclic triterpene present in plants but not fungi and animals. Lupeol displays anti-inflammatory properties when administered to rats, yet, unlike other non-steroidal anti-inflammatory drugs, had no antinociceptive, anti-pyretic and ulcerogenic actions [PMID 11378285]. Lupeol was also reported to be involved in apoptosis [PMID 14719056]. Key Notes on the Enzymes: Lupeol is synthesized by oxidosqualene cyclases from oxidosqualene. These enzymes catalyze the cyclization, rearrangement and deprotonation of oxidosqualene to simultaneously form a variety of triterpene compounds in varying amounts. The first lupeol synthase identified from Arabidopsis thaliana was thus shown to catalyze the formation of -not only- lupeol but lupan-3β,20-diol, β-amyrin, germanicol, taraxasterol and Ψ-taraxasterol [PMID 10930257].
